Organism: Homo sapiens
Source: TCDB, family

Members (3):
AHSA1, CDC37, HSP90AB1

Category: HSP90/CDC37 (HSP90/CDC37)